stress_relaxation_model (CellML model, repository biosimulations/biosimulations-physiome)

Effect of Stress Relaxation on Basic Venous Volume (V0) This section calculates the effect over a period of time caused by excess volume (or too little volume) in the venous tree to cause changes in the volume holding capacity of the venous tree when it is fully filled with blood but at zero pressure. In this model, there are two separate parallel stress relaxations of the veins. One of these has a short time constant (SRK) and the other has a long time constant (SRK2).
Encapsulation grouping component containing all the components in the Stress Relaxation Model. The inputs and outputs of the Stress Relaxation Model must be passed by this component.
SR1 and SR2: Calculation of the ultimate degree of change in basic venous volume to be caused by the short-term stress relaxation factor with input to the system equal to the instantaneous excess venous volume (VVE); a multiplier factor controls the degree of stress relaxation that will occur (SR). SR3, SR4, and SR5: This is a delay circuit having a short time constant (SRK). The output of this circuit (VV7) approaches the ultimate degree of stress relaxation caused by short-term stress relaxation as calculated from Block SR2. NB - REMOVED THE DAMPING FROM THE INTEGRAL!!!
SR1 and SR2: Calculation of the ultimate degree of change in basic venous volume to be caused by the short-term stress relaxation factor with input to the system equal to the instantaneous excess venous volume (VVE); a multiplier factor controls the degree of stress relaxation that will occur (SR). SR3, SR4, and SR5: This is a delay circuit having a short time constant (SRK). The output of this circuit (VV7) approaches the ultimate degree of stress relaxation caused by short-term stress relaxation as calculated from Block SR2. NB - REMOVED THE DAMPING FROM THE INTEGRAL!!!
SR1A, SR2A, SR3A, AR4A, and SR5A: Similar calculations to the above but this time with a long time constant for stress relaxation (SRK2), and also having a separate variable for control of the ultimate degree of the stress relaxation (SR2). The output of this long time constant stress relaxation (VV6) along with the output from the short time constant stress relaxation (VV7) are subtracted from the actual venous volume (VVS) in Block CD15 in the hemodynamic section of the model.
SR1A, SR2A, SR3A, AR4A, and SR5A: Similar calculations to the above but this time with a long time constant for stress relaxation (SRK2), and also having a separate variable for control of the ultimate degree of the stress relaxation (SR2). The output of this long time constant stress relaxation (VV6) along with the output from the short time constant stress relaxation (VV7) are subtracted from the actual venous volume (VVS) in Block CD15 in the hemodynamic section of the model.

Component short_term_stress_relaxation
  values: VV7 = VV7_init litre
  d(VV7)/dtime = ((VVE - 0.74) * SR - VV7) / SRK
Component long_term_stress_relaxation
  values: VV6 = VV6_init litre
  d(VV6)/dtime = ((VVE - 0.74) * SR2 - VV6) / SRK2